RHEA:57140: 1-octadecanoyl-2-(9Z-octadecenoyl)-sn-glycero-3-phospho-L-serine + N-(acetyl)-sphing-4-enine = 1-octadecanoyl-N-(acetyl)-sphing-4-enine + 2-(9Z-octadecenoyl)-sn-glycero-3-phospho-L-serine

Left side:
- 1-octadecanoyl-2-(9Z-octadecenoyl)-sn-glycero-3-phospho-L-serine [1-stearoyl-2-oleoyl-sn-glycero-3-phosphoserine(1−)]: CHEBI:78260; formula C42H79NO10P, charge -1; SMILES CCCCCCCC/C=C\CCCCCCCC(=O)O[C@H](COC(=O)CCCCCCCCCCCCCCCCC)COP(=O)([O-])OC[C@H]([NH3+])C(=O)[O-]
- N-(acetyl)-sphing-4-enine [N-acetylsphingosine]: CHEBI:46979; formula C20H39NO3, charge 0; SMILES CCCCCCCCCCCCC/C=C/[C@@H](O)[C@H](CO)NC(C)=O
Right side:
- 1-octadecanoyl-N-(acetyl)-sphing-4-enine [1-O-stearoyl-N-acetylsphingosine]: CHEBI:76074; formula C38H73NO4, charge 0; SMILES CCCCCCCCCCCCC/C=C/[C@@H](O)[C@H](COC(=O)CCCCCCCCCCCCCCCCC)NC(C)=O
- 2-(9Z-octadecenoyl)-sn-glycero-3-phospho-L-serine [2-oleoyl-sn-glycero-3-phosphoserine(1−)]: CHEBI:77342; formula C24H45NO9P, charge -1; SMILES CCCCCCCC/C=C\CCCCCCCC(=O)O[C@H](CO)COP(=O)([O-])OC[C@H]([NH3+])C(=O)[O-]
Reaction SMILES (left to right): CCCCCCCC/C=C\CCCCCCCC(=O)O[C@H](COC(=O)CCCCCCCCCCCCCCCCC)COP(=O)([O-])OC[C@H]([NH3+])C(=O)[O-].CCCCCCCCCCCCC/C=C/[C@@H](O)[C@H](CO)NC(C)=O>>CCCCCCCCCCCCC/C=C/[C@@H](O)[C@H](COC(=O)CCCCCCCCCCCCCCCCC)NC(C)=O.CCCCCCCC/C=C\CCCCCCCC(=O)O[C@H](CO)COP(=O)([O-])OC[C@H]([NH3+])C(=O)[O-]
Status: approved, chemically balanced.
Specific form of: a 1,2-diacyl-sn-glycero-3-phospho-L-serine + N-(acetyl)-sphing-4-enine = a 2-acyl-sn-glycero-3-phospho-L-serine + 1-O-acyl-N-(acetyl)-sphing-4-enine (RHEA:78355)

Enzymes curated in Swiss-Prot (5 proteins, 5 organisms):
- Homo sapiens (Human): PLA2G15, Lysosomal phospholipase A and acyltransferase (Q8NCC3; physiological direction left-to-right; experimental; PMID:29724779)
- Bos taurus (Bovine): PLA2G15, Lysosomal phospholipase A and acyltransferase (Q8WMP9; physiological direction left-to-right; by similarity)
- Canis lupus familiaris (Dog) (Canis familiaris): PLA2G15, Lysosomal phospholipase A and acyltransferase (Q6XPZ3; physiological direction left-to-right; by similarity)
- Mus musculus (Mouse): Pla2g15, Lysosomal phospholipase A and acyltransferase (Q8VEB4; physiological direction left-to-right; by similarity)
- Rattus norvegicus (Rat): Pla2g15, Lysosomal phospholipase A and acyltransferase (Q675A5; physiological direction left-to-right; by similarity)

Literature: PMID:29724779
